RHEA:63960: abscisate(out) + ATP + H2O = abscisate(in) + ADP + phosphate + H(+)

Left side:
- abscisate [abscisates] (outside): CHEBI:62432; formula C15H19O4, charge -1; SMILES CC1=CC(=O)CC(C)(C)C1(O)/C=C/C(C)=CC(=O)[O-]
- ATP [ATP(4−)]: CHEBI:30616; formula C10H12N5O13P3, charge -4; SMILES Nc1ncnc2c1ncn2[C@@H]1O[C@H](COP(=O)([O-])OP(=O)([O-])OP(=O)([O-])[O-])[C@@H](O)[C@H]1O
- H2O [water]: CHEBI:15377; formula H2O, charge 0; SMILES O
Right side:
- abscisate [abscisates] (inside): CHEBI:62432; formula C15H19O4, charge -1; SMILES CC1=CC(=O)CC(C)(C)C1(O)/C=C/C(C)=CC(=O)[O-]
- ADP [ADP(3−)]: CHEBI:456216; formula C10H12N5O10P2, charge -3; SMILES Nc1ncnc2c1ncn2[C@@H]1O[C@H](COP(=O)([O-])OP(=O)([O-])[O-])[C@@H](O)[C@H]1O
- phosphate [hydrogenphosphate]: CHEBI:43474; formula HO4P, charge -2; SMILES O=P([O-])([O-])O
- H(+) [hydron]: CHEBI:15378; formula H, charge 1; SMILES [H+]
Reaction SMILES (left to right): [H]C(C(=O)[O-])=C(C)/C=C/C1(O)C(C)=CC(=O)CC1(C)C.NC1=NC=NC2=C1N=CN2[C@@H]1O[C@H](COP(=O)([O-])OP(=O)([O-])OP(=O)([O-])[O-])[C@@H](O)[C@H]1O.[H]O[H]>>[H]C(C(=O)[O-])=C(C)/C=C/C1(O)C(C)=CC(=O)CC1(C)C.NC1=NC=NC2=C1N=CN2[C@@H]1O[C@H](COP(=O)([O-])OP(=O)([O-])[O-])[C@@H](O)[C@H]1O.O=P([O-])([O-])O.[H+]
Status: approved, transport across a membrane, chemically balanced.

Enzymes curated in Swiss-Prot (2 proteins, 1 organisms):
- Arabidopsis thaliana (Mouse-ear cress): ABCG30, ABC transporter G family member 30 (Q8GZ52; physiological direction left-to-right; experimental; PMID:26334616); ABCG40, ABC transporter G family member 40 (Q9M9E1; physiological direction left-to-right; experimental; PMID:20133880, PMID:26334616)

Literature: PMID:20133880
